Transcription factor: INSM1 (INSM transcriptional repressor 1)
Organism: Homo sapiens
Source: OmniPath curated transcription factor targets

Targets, with the resources that list them (1):
- INSM1 (INSM transcriptional repressor 1): CollecTRI, DoRothEA, ExTRI, PAZAR, Pavlidis2021, TFe; PMID 11842116, 12890672, 16052225, 17300785, 19604042, 23079673
